MNXR95347: Acyl-CoA: diacylglycerol acyltransferase (18:1(9Z))

Reaction: 1,2-Diacyl-sn-glycerol (1-(11Z)-octadecenoyl,2-(9Z)-octadecenoyl, 18:1(11Z)/18:1(9Z)) + (9Z)-octadecenoyl-coa = CoA + Triacylglycerol (18:1(11Z)/18:1(9Z)/18:1(9Z))
Not balanced or not checked.
Compounds:
- 1,2-Diacyl-sn-glycerol (1-(11Z)-octadecenoyl,2-(9Z)-octadecenoyl, 18:1(11Z)/18:1(9Z)) (MNXM145566; biggM:12dgr18111Z1819Z)
- (9Z)-octadecenoyl-coa (MNXM728573; biggM:ocdce9coa)
- CoA (MNXM727276; chebi:57287), C21H32N7O16P3S, charge -4, SMILES CC(C)(COP(=O)([O-])OP(=O)([O-])OC[C@H]1O[C@@H](N2C=NC3=C2N=CN=C3N)[C@H](O)[C@@H]1OP(=O)([O-])[O-])[C@@H](O)C(=O)NCCC(=O)NCCS
- Triacylglycerol (18:1(11Z)/18:1(9Z)/18:1(9Z)) (MNXM728169; biggM:tag18111Z1819Z1819Z)

The same reaction in each source database:
- BiGG ACOADAGAT18111Z1819Z1819Z (Acyl-CoA: diacylglycerol acyltransferase (18:1(9Z))): Coenzyme A + Triacylglycerol (18:1(11Z)/18:1(9Z)/18:1(9Z)) = 1,2-Diacyl-sn-glycerol (1-(11Z)-octadecenoyl,2-(9Z)-octadecenoyl, 18:1(11Z)/18:1(9Z)) + (9Z)-octadecenoyl-coa
